Class: G protein-coupled receptor

Ligands:
- Approved drug: naphazoline (agonist; mouse; PMID 20559446)
- Approved drug: naphazoline (agonist, partial agonist; rat; PMID 20559446)
- Approved drug: xylometazoline (agonist, full agonist; mouse; PMID 20559446)
- β-phenylethylamine (agonist; pEC50 6.0; mouse; PMID 16878137)
- β-phenylethylamine (agonist, partial agonist; rat; PMID 20559446)

Target: TAAR4P
Family: TAAR2, TAAR3, TAAR4p, TAAR5, TAAR6, TAAR8, TAAR9
Genes: human TAAR4P; mouse Taar4; rat Taar4